glucuronoxylan 4-O-methyltransferase
KEGG ortholog K18801
Symbol: GXM
EC: 2.1.1.112

Functional classification
* KEGG Orthology (KO) > Not Included in Pathway or Brite > Unclassified: metabolism > Enzymes with EC numbers
* Enzymes > 2. Transferases > 2.1  Transferring one-carbon groups > 2.1.1  Methyltransferases > 2.1.1.112  glucuronoxylan 4-O-methyltransferase

Genes in model organisms
* Arabidopsis thaliana (thale cress): GXM3, GXMT1, AT1G71690, GXM2
* Oryza sativa japonica (Japanese rice): 4350174, 4351745

Cross-references
* GO: 0030775

References
* Lee C et al. Three Arabidopsis DUF579 domain-containing GXM proteins are methyltransferases catalyzing 4-o-methylation of glucuronic acid on xylan. Plant Cell Physiol 53:1934-49 (2012) PMID:23045523
